Phosphorus
Mus musculus, Comparative Toxicogenomics Database, MeSH D010758

Phosphorus analog results in increased expression of protein:
- FTL (PMID 38653377)

Phosphorus analog results in decreased expression of protein:
- Gpx4 (PMID 38653377)

Interactions in context:
- COL18A1 protein affects the abundance of Phosphorus (PMID 15296943)
- Phosphorus affects the reaction [FGF23 protein results in increased expression of CYP24A1 mRNA] (PMID 17699549)
- [Phosphorus co-treated with paricalcitol] results in increased expression of CYP24A1 mRNA (PMID 17715259)
- Phosphorus affects the reaction [FGF23 protein results in decreased expression of CYP27B1 mRNA] (PMID 17699549)
- FGF23 protein results in decreased abundance of Phosphorus (PMID 17699549)
- FGF23 protein results in decreased transport of Phosphorus (PMID 17699549)
- [Phosphorus co-treated with paricalcitol] results in increased expression of IL1A mRNA (PMID 17715259)
- KL protein affects the abundance of Phosphorus (PMID 11796525)
- [Phosphorus co-treated with paricalcitol] results in decreased expression of REN1 mRNA (PMID 17715259)

Effects on cell and tissue processes:
- Phosphorus analog results in decreased placenta development, in Embryo, Mammalian, Placenta (PMID 38653377)
